LOX1 (Linoleate 9S-lipoxygenase 1, Q06327), Arabidopsis thaliana

Lipid metabolism enzyme curated in SwissLipids (SLP:000001762). Curated reactions: 2.

1. (9Z,12Z)-octadecadienoate + O2 => (9S)-hydroperoxy-(10E,12Z)-octadecadienoate (RHEA:30292)
2. 1 O2 + 1 (9Z,12Z,15Z)-octadecatrienoate => 1 (9S)-hydroperoxy-(10E,12Z,15Z)-octadecatrienoate (RHEA:51249)